3 reactions in ModelSEED biochemistry, ordered through shared intermediates.

1. GTP 7,8-8,9-dihydrolase (rxn00299): H2O + GTP => Formate + H+ + 7,8-Dihydroneopterin 3'-triphosphate. EC 3.5.4.16
2. 2-amino-4-hydroxy-6-(erythro-1,2,3-trihydroxypropyl) dihydropteridine triphosphate lyase (rxn02986): 7,8-Dihydroneopterin 3'-triphosphate <=> Triphosphate + 6-Pyruvoyltetrahydropterin. EC 4.2.3.12
3. sepiapterin reductase [(6S)-tetrahydrobiopterin-forming] (rxn23329): 2 NADP + (6S)-5,6,7,8-tetrahydrobiopterin <=> 2 NADPH + 2 H+ + 6-Pyruvoyltetrahydropterin. EC 1.1.1.325; dG'0 14.0 +/- 0.7 kcal/mol (eQuilibrator)

These steps belong to the MetaCyc pathway threo-tetrahydrobiopterin biosynthesis.
Classes: Tetrahydrobiopterin Biosynthesis; Cofactor, Prosthetic Group, Electron Carrier, and Vitamin Biosynthesis